ModelSEED biochemistry: compounds

[mycofactocin precursor peptide]-C-terminal glycine (cpd43085): reaction: H2O + [mycofactocin precursor peptide]-C-terminal glycyl-N-{5-[(4-hydroxyphenyl)methyl]-4,4-dimethyl-2-oxopyrrolidin-3-yl}acetamide <=> 3-amino-5-[(4-hydroxyphenyl)methyl]-4,4-dimethyl-2-pyrrolidin-2-one + [mycofactocin precursor peptide]-C-terminal glycine (rxn55878)
N(6)-(pyridoxal phosphate)-L-lysyl-[4-amino-5-hydroxymethyl-2-methylpyrimidine phosphate synthase] (cpd43086): reaction: 4 H2O + 2 Fe+3 + N(6)-(pyridoxal phosphate)-L-lysyl-[4-amino-5-hydroxymethyl-2-methylpyrimidine phosphate synthase] + L-histidyl-[4-amino-5-hydroxymethyl-2-methylpyrimidine phosphate synthase] <=> 2 H+ + 3-Oxopropanoate + 4-Amino-5-phosphomethyl-2-methylpyrimidine + 2 Fe+2 + L-lysyl-[4-amino-5-hydroxymethyl-2-methylpyrimidine phosphate synthase] + (2S)-2-amino-5-hydroxy-4-oxopentanoyl-[4-amino-5-hydroxymethyl-2-methylpyrimidine phosphate synthase] (rxn55939)
L-lysyl-[4-amino-5-hydroxymethyl-2-methylpyrimidine phosphate synthase] (cpd43087): reaction: 4 H2O + 2 Fe+3 + N(6)-(pyridoxal phosphate)-L-lysyl-[4-amino-5-hydroxymethyl-2-methylpyrimidine phosphate synthase] + L-histidyl-[4-amino-5-hydroxymethyl-2-methylpyrimidine phosphate synthase] <=> 2 H+ + 3-Oxopropanoate + 4-Amino-5-phosphomethyl-2-methylpyrimidine + 2 Fe+2 + L-lysyl-[4-amino-5-hydroxymethyl-2-methylpyrimidine phosphate synthase] + (2S)-2-amino-5-hydroxy-4-oxopentanoyl-[4-amino-5-hydroxymethyl-2-methylpyrimidine phosphate synthase] (rxn55939)
L-histidyl-[4-amino-5-hydroxymethyl-2-methylpyrimidine phosphate synthase] (cpd43088): reaction: 4 H2O + 2 Fe+3 + N(6)-(pyridoxal phosphate)-L-lysyl-[4-amino-5-hydroxymethyl-2-methylpyrimidine phosphate synthase] + L-histidyl-[4-amino-5-hydroxymethyl-2-methylpyrimidine phosphate synthase] <=> 2 H+ + 3-Oxopropanoate + 4-Amino-5-phosphomethyl-2-methylpyrimidine + 2 Fe+2 + L-lysyl-[4-amino-5-hydroxymethyl-2-methylpyrimidine phosphate synthase] + (2S)-2-amino-5-hydroxy-4-oxopentanoyl-[4-amino-5-hydroxymethyl-2-methylpyrimidine phosphate synthase] (rxn55939)
(2S)-2-amino-5-hydroxy-4-oxopentanoyl-[4-amino-5-hydroxymethyl-2-methylpyrimidine phosphate synthase] (cpd43089): reaction: 4 H2O + 2 Fe+3 + N(6)-(pyridoxal phosphate)-L-lysyl-[4-amino-5-hydroxymethyl-2-methylpyrimidine phosphate synthase] + L-histidyl-[4-amino-5-hydroxymethyl-2-methylpyrimidine phosphate synthase] <=> 2 H+ + 3-Oxopropanoate + 4-Amino-5-phosphomethyl-2-methylpyrimidine + 2 Fe+2 + L-lysyl-[4-amino-5-hydroxymethyl-2-methylpyrimidine phosphate synthase] + (2S)-2-amino-5-hydroxy-4-oxopentanoyl-[4-amino-5-hydroxymethyl-2-methylpyrimidine phosphate synthase] (rxn55939)
a 5'-end L-tyrosylphosphate-2'-deoxynucleoside-DNA (cpd43090): reaction: H2O + a 5'-end L-tyrosylphosphate-2'-deoxynucleoside-DNA <=> H+ + L-Tyrosine + a 5'-end 5'-monophospho-2'-deoxyribonucleoside-DNA (rxn55951)
a 3'-end 2'-deoxyribonucleotide-3'-(L-tyrosyl phosphate)-DNA (cpd43092): reaction: H2O + a 3'-end 2'-deoxyribonucleotide-3'-(L-tyrosyl phosphate)-DNA <=> H+ + L-Tyrosine + a 3'end (2'-deoxyribonucleotide 3'-phosphate)-DNA (rxn55950)
Co(II)-[methylamine-specific corrinoid protein] (cpd43095): reaction: H2O + ATP + Donor-H2 + 2 Co(II)-[methylamine-specific corrinoid protein] <=> ADP + Phosphate + 3 H+ + Sulfur-Acceptors + 2 Co(I)-[methylamine-specific corrinoid protein] (rxn55954)
Co(II)-[dimethylamine-specific corrinoid protein] (cpd43096): reaction: H2O + ATP + Donor-H2 + 2 Co(II)-[dimethylamine-specific corrinoid protein] <=> ADP + Phosphate + 3 H+ + Sulfur-Acceptors + 2 Co(I)-[dimethylamine-specific corrinoid protein] (rxn55958)
Co(II)-[trimethylamine-specific corrinoid protein] (cpd43097): reaction: H2O + ATP + Donor-H2 + 2 Co(II)-[trimethylamine-specific corrinoid protein] <=> ADP + Phosphate + 3 H+ + Sulfur-Acceptors + 2 Co(I)-[trimethylamine-specific corrinoid protein] (rxn55959)
a N(6)-methylcarbamoyl-2'-deoxyadenosine in DNA (cpd43098): reaction: O2 + NH3 + Acetyl-CoA + Donor-H2 + a 2'-deoxyadenosine in DNA <=> 2 H2O + CoA + H+ + Sulfur-Acceptors + a N(6)-methylcarbamoyl-2'-deoxyadenosine in DNA (rxn55984)
L-arginyl-[methyl-coenzyme M reductase] (cpd43104): reaction: 2 S-Adenosyl-L-methionine + Donor-H2 + L-arginyl-[methyl-coenzyme M reductase] <=> S-Adenosyl-homocysteine + L-Methionine + 2 H+ + 5'-Deoxyadenosine + Sulfur-Acceptors + (5S)-C-methyl-L-arginyl-[methyl-coenzyme M reductase] (rxn56002)
(5S)-C-methyl-L-arginyl-[methyl-coenzyme M reductase] (cpd43105): reaction: 2 S-Adenosyl-L-methionine + Donor-H2 + L-arginyl-[methyl-coenzyme M reductase] <=> S-Adenosyl-homocysteine + L-Methionine + 2 H+ + 5'-Deoxyadenosine + Sulfur-Acceptors + (5S)-C-methyl-L-arginyl-[methyl-coenzyme M reductase] (rxn56002)
O-[5'-(adenylyl-(5'->3')-adenylyl-(5'->3')-adenylyl)]-L-tyrosyl-[protein] (cpd43109): reaction: ATP + O-[5'-(adenylyl-(5'->3')-adenylyl)]-L-tyrosyl-[protein] <=> PPi + O-[5'-(adenylyl-(5'->3')-adenylyl-(5'->3')-adenylyl)]-L-tyrosyl-[protein] (rxn56106)
N(6)-[(2E)-4-hydroxy-3-methylbut-2-en-1-yl]-2-(methylsulfanyl)adenosine(37) in tRNA (cpd43110): reaction: O2 + ms2i6A + Donor-H2 <=> H2O + Sulfur-Acceptors + N(6)-[(2E)-4-hydroxy-3-methylbut-2-en-1-yl]-2-(methylsulfanyl)adenosine(37) in tRNA (rxn55953)
5-serotonyl-L-glutamyl-[protein] (cpd43111): reaction: Serotonin + L-glutaminyl-[protein] <=> NH3 + 5-serotonyl-L-glutamyl-[protein] (rxn56111)
5-dopaminyl-L-glutamyl-[protein] (cpd43112): reaction: Dopamine + L-glutaminyl-[protein] <=> NH3 + 5-dopaminyl-L-glutamyl-[protein] (rxn56112)
5-(R)-noradrenalinyl-L-glutamyl-[protein] (cpd43113): reaction: Arterenol + L-glutaminyl-[protein] <=> NH3 + 5-(R)-noradrenalinyl-L-glutamyl-[protein] (rxn56113)
5-histaminyl-L-glutamyl-[protein] (cpd43114): reaction: Histamine + L-glutaminyl-[protein] <=> NH3 + 5-histaminyl-L-glutamyl-[protein] (rxn56114)
a cytidine in 26S rRNA (cpd43115): reaction: S-Adenosyl-L-methionine + a cytidine in 26S rRNA <=> S-Adenosyl-homocysteine + H+ + a 5-methylcytidine in 26S rRNA (rxn56119)
a 5-methylcytidine in 26S rRNA (cpd43116): reaction: S-Adenosyl-L-methionine + a cytidine in 26S rRNA <=> S-Adenosyl-homocysteine + H+ + a 5-methylcytidine in 26S rRNA (rxn56119)
2'-deoxyribonucleotide-(2'-deoxyribose 5'-phosphate)-2'-deoxyribonucleotide-DNA (cpd43117): reaction: 2'-deoxyribonucleotide-(2'-deoxyribose 5'-phosphate)-2'-deoxyribonucleotide-DNA <=> H+ + a 5'-end 5'-monophospho-2'-deoxyribonucleoside-DNA + a 3'-end 2'-deoxyribonucleotide-(2,3-dehydro-2,3-deoxyribose 5'-phosphate)-DNA (rxn56120)
a 2'-deoxyuridine in double-stranded DNA (cpd43119): reaction: H2O + H+ + a 2'-deoxycytidine in double-stranded DNA <=> NH3 + a 2'-deoxyuridine in double-stranded DNA (rxn56122)
(tRNA)-3'-end (ribonucleoside 5'-phosphate)-(guanosyl 5'-phosphate)-(cytosyl 5'-phosphate)-(cytosyl 5'-phosphate)-(adenosine 5'-phosphate) (cpd43120): reaction: H2O + (tRNA)-3'-end (ribonucleoside 5'-phosphate)-(guanosyl 5'-phosphate)-(cytosyl 5'-phosphate)-(cytosyl 5'-phosphate)-(adenosine 5'-phosphate) <=> H+ + GpCpCpA + tRNA 3'-end (ribonucleotide 3'-phosphate) (rxn56123)
tRNA 3'-end (ribonucleotide 3'-phosphate) (cpd43121): reaction: H2O + (tRNA)-3'-end (ribonucleoside 5'-phosphate)-(guanosyl 5'-phosphate)-(cytosyl 5'-phosphate)-(cytosyl 5'-phosphate)-(adenosine 5'-phosphate) <=> H+ + GpCpCpA + tRNA 3'-end (ribonucleotide 3'-phosphate) (rxn56123)
(2S,4S,5S)-2-amino-6-(3,4-dihydroxyphenyl)-4-hydroxy-5-(methylamino)hexanoyl-[peptidyl-carrier protein] (cpd43122): reaction: O2 + (2S,4S,5S)-2-amino-6-(3,4-dihydroxyphenyl)-4-hydroxy-5-(methylamino)hexanoyl-[peptidyl-carrier protein] <=> H2O2 + (2S,4S)-2-amino-4-[(3S)-7,8-dihydroxy-1,2,3,4-tetrahydroisoquinolin-3-yl]-4-hydroxybutanoyl-[peptidyl-carrier protein] (rxn56128)
(2S,4S)-2-amino-4-[(3S)-7,8-dihydroxy-1,2,3,4-tetrahydroisoquinolin-3-yl]-4-hydroxybutanoyl-[peptidyl-carrier protein] (cpd43123): reaction: O2 + (2S,4S,5S)-2-amino-6-(3,4-dihydroxyphenyl)-4-hydroxy-5-(methylamino)hexanoyl-[peptidyl-carrier protein] <=> H2O2 + (2S,4S)-2-amino-4-[(3S)-7,8-dihydroxy-1,2,3,4-tetrahydroisoquinolin-3-yl]-4-hydroxybutanoyl-[peptidyl-carrier protein] (rxn56128)
N(omega)-(N-acetyl-beta-D-glucosaminyl)-L-arginyl-[protein] (cpd43124): reaction: UDP-N-acetylglucosamine + L-Arginyl-protein <=> UDP + H+ + N(omega)-(N-acetyl-beta-D-glucosaminyl)-L-arginyl-[protein] (rxn56129)
L-cysteinyl-[GAPDH] (cpd43125): reaction: L-cysteinyl-[protein] + S-nitroso-L-cysteinyl-[GAPDH] <=> L-cysteinyl-[GAPDH] + S-nitroso-L-cysteinyl-[protein] (rxn56142)
S-nitroso-L-cysteinyl-[GAPDH] (cpd43126): reaction: L-cysteinyl-[protein] + S-nitroso-L-cysteinyl-[GAPDH] <=> L-cysteinyl-[GAPDH] + S-nitroso-L-cysteinyl-[protein] (rxn56142)
N(omega)-(alpha-L-rhamnosyl)-L-arginyl-[protein] (cpd43128): reaction: dTDP-rhamnose + L-Arginyl-protein <=> H+ + dTDP + N(omega)-(alpha-L-rhamnosyl)-L-arginyl-[protein] (rxn56144)
(4S)-4-methyl-3-oxohexanoyl-[ACP] (cpd43129): reaction: H+ + 2-Methylbutyryl-CoA + Malonyl-acyl-carrierprotein- <=> CoA + CO2 + (4S)-4-methyl-3-oxohexanoyl-[ACP] (rxn51520)
a 5'-end triphospho-ribonucleoside in mRNA (cpd43130): reaction: H2O + a 5'-end triphospho-ribonucleoside in mRNA <=> Phosphate + H+ + a 5'-end diphospho-ribonucleoside in mRNA (rxn56216)
a 5'-end (N(7)-methyl 5'-triphosphoguanosine)-(2'-O-methyl-ribonucleoside) in mRNA (cpd43134): reaction: S-Adenosyl-L-methionine + a 5'-end (N(7)-methyl 5'-triphosphoguanosine)-ribonucleoside in mRNA <=> S-Adenosyl-homocysteine + H+ + a 5'-end (N(7)-methyl 5'-triphosphoguanosine)-(2'-O-methyl-ribonucleoside) in mRNA (rxn56220)
a 5'-end (N(7)-methyl 5'-triphosphoguanosine)-(2'-O-methyl-ribonucleoside)-(ribonucleotide) in mRNA (cpd43135): reaction: S-Adenosyl-L-methionine + a 5'-end (N(7)-methyl 5'-triphosphoguanosine)-(2'-O-methyl-ribonucleoside)-(ribonucleotide) in mRNA <=> S-Adenosyl-homocysteine + H+ + a 5'-end (N(7)-methyl 5'-triphosphoguanosine)-(2'-O-methyl-ribonucleoside)-(2'-O-methyl-ribonucleotide) in mRNA (rxn56221)
a 5'-end (N(7)-methyl 5'-triphosphoguanosine)-(2'-O-methyl-ribonucleoside)-(2'-O-methyl-ribonucleotide) in mRNA (cpd43136): reaction: S-Adenosyl-L-methionine + a 5'-end (N(7)-methyl 5'-triphosphoguanosine)-(2'-O-methyl-ribonucleoside)-(ribonucleotide) in mRNA <=> S-Adenosyl-homocysteine + H+ + a 5'-end (N(7)-methyl 5'-triphosphoguanosine)-(2'-O-methyl-ribonucleoside)-(2'-O-methyl-ribonucleotide) in mRNA (rxn56221)
N(pros)-methyl-L-histidyl-[protein] (cpd43138): reaction: S-Adenosyl-L-methionine + L-histidyl-[protein] <=> S-Adenosyl-homocysteine + H+ + N(pros)-methyl-L-histidyl-[protein] (rxn56233)
S-hydroxy-L-cysteinyl-[protein] (cpd43143): reaction: Lipid hydroperoxide + L-cysteinyl-[protein] <=> Alcohol + S-hydroxy-L-cysteinyl-[protein] (rxn56245)
glycyl-L-glutamyl-[protein] (cpd43146): reaction: ATP + Glycine + L-glutamyl-[protein] <=> ADP + Phosphate + H+ + glycyl-L-glutamyl-[protein] (rxn56257)
a 5'-end (N(7)-methyl 5'-triphosphoguanosine)-ribonucleoside-ribonucleotide in mRNA (cpd43149): reaction: H2O + a 5'-end (N(7)-methyl 5'-triphosphoguanosine)-ribonucleoside-ribonucleotide in mRNA <=> H+ + a (N(7)-methyl 5'-triphospho-guanosine)-nucleoside + a 5'-end phospho-ribonucleoside in mRNA (rxn56201)
oxidized [2Fe-2S]-[protein] (cpd43154): reaction: NADPH + 2 oxidized [2Fe-2S]-[protein] <=> NADP + H+ + 2 reduced [2Fe-2S]-[protein] (rxn56379)
reduced [2Fe-2S]-[protein] (cpd43155): reaction: NADPH + 2 oxidized [2Fe-2S]-[protein] <=> NADP + H+ + 2 reduced [2Fe-2S]-[protein] (rxn56379)
uridylyl-uridylyl-ribonucleotide-RNA (cpd43156): reaction: uridylyl-uridylyl-ribonucleotide-RNA <=> a 5'-end dephospho-ribonucleoside-RNA + a 3'-end uridylyl-2',3'-cyclophospho-uridine-RNA (rxn56382)
a 3'-end uridylyl-2',3'-cyclophospho-uridine-RNA (cpd43157): reaction: uridylyl-uridylyl-ribonucleotide-RNA <=> a 5'-end dephospho-ribonucleoside-RNA + a 3'-end uridylyl-2',3'-cyclophospho-uridine-RNA (rxn56382)
a 3'-end 2'-phospho-ribonucleotide-RNA (cpd43159): reaction: H2O + a 3'-end 2',3'-cyclophospho-ribonucleotide-RNA <=> H+ + a 3'-end 2'-phospho-ribonucleotide-RNA (rxn48713)